Tricarboxylic acid cycle in Rhodopseudomonas palustris (strain ATCC BAA-98 / CGA009)

Class: Carbohydrate metabolism

Sub-pathway: oxaloacetate from (S)-malate (quinone route)
Step 1 of 1: Probable malate:quinone oxidoreductase, gene mqo (RPA1331), UniProt Q6NA55, EC 1.1.5.4
  (S)-malate + a quinone = a quinol + oxaloacetate [RHEA:46012]
  Cofactors: FAD
  Evidence for the pathway: by sequence model

Sub-pathway: succinate from succinyl-CoA (ligase route)
Step 1 of 1: Succinate--CoA ligase [ADP-forming] subunit beta, gene sucC (RPA0191), UniProt Q6NDB7, EC 6.2.1.5
  succinyl-CoA + ADP + phosphate => succinate + ATP + CoA [RHEA:17661]
  succinyl-CoA + GDP + phosphate => GTP + succinate + CoA [RHEA:22120]
  Cofactors: Mg(2+)
  Evidence for the pathway: by sequence model
